L-arginine biosynthesis in Nostoc sp. (strain PCC 7120 / SAG 25.82 / UTEX 2576)

Class: Amino-acid biosynthesis

Sub-pathway: L-ornithine and N-acetyl-L-glutamate from L-glutamate and N(2)-acetyl-L-ornithine (cyclic)
Step 1 of 1: Arginine biosynthesis bifunctional protein ArgJ 1, gene argJ1 (alr2073), UniProt Q8YVA8, EC 2.3.1.35, 2.3.1.1
  N(2)-acetyl-L-ornithine + L-glutamate = N-acetyl-L-glutamate + L-ornithine [RHEA:15349]
  L-glutamate + acetyl-CoA = N-acetyl-L-glutamate + CoA + H(+) [RHEA:24292]
  Location: Cytoplasm
  Function: Catalyzes two activities which are involved in the cyclic version of arginine biosynthesis: the synthesis of N-acetylglutamate from glutamate and acetyl-CoA as the acetyl donor, and of ornithine by transacetylation between N(2)-acetylornithine and glutamate.
  Evidence for the pathway: by sequence model
Step 1 of 1: Arginine biosynthesis bifunctional protein ArgJ 2, gene argJ2 (alr4235), UniProt Q8YPF9, EC 2.3.1.35, 2.3.1.1
  N(2)-acetyl-L-ornithine + L-glutamate = N-acetyl-L-glutamate + L-ornithine [RHEA:15349]
  L-glutamate + acetyl-CoA = N-acetyl-L-glutamate + CoA + H(+) [RHEA:24292]
  Location: Cytoplasm
  Function: Catalyzes two activities which are involved in the cyclic version of arginine biosynthesis: the synthesis of N-acetylglutamate from glutamate and acetyl-CoA as the acetyl donor, and of ornithine by transacetylation between N(2)-acetylornithine and glutamate.
  Evidence for the pathway: by sequence model

Sub-pathway: N(2)-acetyl-L-ornithine from L-glutamate
Step 1 of 4: Arginine biosynthesis bifunctional protein ArgJ 1, gene argJ1 (alr2073), UniProt Q8YVA8, EC 2.3.1.35, 2.3.1.1
  N(2)-acetyl-L-ornithine + L-glutamate = N-acetyl-L-glutamate + L-ornithine [RHEA:15349]
  L-glutamate + acetyl-CoA = N-acetyl-L-glutamate + CoA + H(+) [RHEA:24292]
  Location: Cytoplasm
  Function: Catalyzes two activities which are involved in the cyclic version of arginine biosynthesis: the synthesis of N-acetylglutamate from glutamate and acetyl-CoA as the acetyl donor, and of ornithine by transacetylation between N(2)-acetylornithine and glutamate.
  Evidence for the pathway: by sequence model
Step 1 of 4: Arginine biosynthesis bifunctional protein ArgJ 2, gene argJ2 (alr4235), UniProt Q8YPF9, EC 2.3.1.35, 2.3.1.1
  N(2)-acetyl-L-ornithine + L-glutamate = N-acetyl-L-glutamate + L-ornithine [RHEA:15349]
  L-glutamate + acetyl-CoA = N-acetyl-L-glutamate + CoA + H(+) [RHEA:24292]
  Location: Cytoplasm
  Evidence for the pathway: by sequence model
Step 2 of 4: Acetylglutamate kinase, gene argB (alr1245), UniProt Q8YXG8, EC 2.7.2.8
  N-acetyl-L-glutamate + ATP = N-acetyl-L-glutamyl 5-phosphate + ADP [RHEA:14629]
  Location: Cytoplasm
  Evidence for the pathway: by sequence model
Step 3 of 4: N-acetyl-gamma-glutamyl-phosphate reductase 1, gene argC1 (alr3537), UniProt Q8YRB1, EC 1.2.1.38
  N-acetyl-L-glutamate 5-semialdehyde + phosphate + NADP(+) = N-acetyl-L-glutamyl 5-phosphate + NADPH + H(+) [RHEA:21588]
  Location: Cytoplasm
  Function: Catalyzes the NADPH-dependent reduction of N-acetyl-5-glutamyl phosphate to yield N-acetyl-L-glutamate 5-semialdehyde.
  Evidence for the pathway: by sequence model
Step 3 of 4: N-acetyl-gamma-glutamyl-phosphate reductase 2, gene argC2 (all2498), UniProt P54894, EC 1.2.1.38
  N-acetyl-L-glutamate 5-semialdehyde + phosphate + NADP(+) = N-acetyl-L-glutamyl 5-phosphate + NADPH + H(+) [RHEA:21588]
  Location: Cytoplasm
  Function: Catalyzes the NADPH-dependent reduction of N-acetyl-5-glutamyl phosphate to yield N-acetyl-L-glutamate 5-semialdehyde.
  Evidence for the pathway: by sequence model
Step 4 of 4: Acetylornithine aminotransferase, gene argD (alr1080), UniProt P54752, EC 2.6.1.11
  N(2)-acetyl-L-ornithine + 2-oxoglutarate = N-acetyl-L-glutamate 5-semialdehyde + L-glutamate [RHEA:18049]
  Cofactors: pyridoxal 5'-phosphate
  Location: Cytoplasm
  Evidence for the pathway: by sequence model

Sub-pathway: carbamoyl phosphate from bicarbonate
Step 1 of 1: Carbamoyl phosphate synthase small chain, gene carA (alr1155), UniProt Q8YXQ7, EC 6.3.5.5
  hydrogencarbonate + L-glutamine + 2 ATP + H2O = carbamoyl phosphate + L-glutamate + 2 ADP + phosphate + 2 H(+) [RHEA:18633]
  L-glutamine + H2O = L-glutamate + NH4(+) [RHEA:15889]
  Evidence for the pathway: by sequence model
Step 1 of 1: Carbamoyl phosphate synthase large chain, gene carB (alr3809), UniProt Q8YQL2, EC 6.3.4.16, 6.3.5.5
  hydrogencarbonate + L-glutamine + 2 ATP + H2O = carbamoyl phosphate + L-glutamate + 2 ADP + phosphate + 2 H(+) [RHEA:18633]
  hydrogencarbonate + NH4(+) + 2 ATP = carbamoyl phosphate + 2 ADP + phosphate + 2 H(+) [RHEA:18029]
  Cofactors: Mg(2+), Mn(2+)
  Function: Large subunit of the glutamine-dependent carbamoyl phosphate synthetase (CPSase). CPSase catalyzes the formation of carbamoyl phosphate from the ammonia moiety of glutamine, carbonate, and phosphate donated by ATP, constituting the first step of 2 biosynthetic pathways, one leading to arginine and/or urea and the other to pyrimidine nucleotides. The large subunit (synthetase) binds the substrates ammonia (free or transferred from glutamine from the small subunit), hydrogencarbonate and ATP and carries out an ATP-coupled ligase reaction, activating hydrogencarbonate by forming carboxy phosphate which reacts with ammonia to form carbamoyl phosphate.
  Evidence for the pathway: by sequence model

Sub-pathway: L-arginine from L-ornithine and carbamoyl phosphate
Step 1 of 3: Ornithine carbamoyltransferase, gene argF (alr4907), UniProt Q8YMM6, EC 2.1.3.3
  carbamoyl phosphate + L-ornithine = L-citrulline + phosphate + H(+) [RHEA:19513]
  Location: Cytoplasm
  Function: Reversibly catalyzes the transfer of the carbamoyl group from carbamoyl phosphate (CP) to the N(epsilon) atom of ornithine (ORN) to produce L-citrulline.
  Evidence for the pathway: by sequence model
Step 2 of 3: Argininosuccinate synthase, gene argG (alr4798), UniProt Q8YMX6, EC 6.3.4.5
  L-citrulline + L-aspartate + ATP = 2-(N(omega)-L-arginino)succinate + AMP + diphosphate + H(+) [RHEA:10932]
  Location: Cytoplasm
  Evidence for the pathway: by sequence model
Step 3 of 3: Argininosuccinate lyase, gene argH (alr3887), UniProt Q8YQE6, EC 4.3.2.1
  2-(N(omega)-L-arginino)succinate => fumarate + L-arginine [RHEA:24020] PMID:35583703
  Regulation: Strongly inhibited by L-arginine (PubMed:35583703). Inhibitory effects are lowered at pH 7.0 compared to those at pH 8.0 (PubMed:35583703). At 42 degrees Celsius and pH 8.0, activity decreases to 77% and 25% in the presence of 1 mM and 10 mM arginine, respectively (PubMed:35583703). The other amino and organic acids do not affect activity (PubMed:35583703).
  Location: Cytoplasm
  Evidence for the pathway: by sequence model
